MUC5B: innate immunity interactions
Curated in InnateDB. Organism: Homo sapiens.

- MUC5B interacts with CREB1 (physical association; MUC5B dna). chromatin immunoprecipitation assay, lymphocyte, bone marrow, PMID 21832046